MNXR198596: Aminocyclopropanecarboxylate synthase

Reaction: S-methyl-5'-thioadenosine + 1-aminocyclopropane-1-carboxylate + H(+) = S-adenosyl-L-methionine
Mass and charge balanced.
Compounds:
- S-methyl-5'-thioadenosine (MNXM1101977; chebi:17509), C11H15N5O3S, charge 0, SMILES CSC[C@H]1O[C@@H](N2C=NC3=C2N=CN=C3N)[C@H](O)[C@@H]1O
- 1-aminocyclopropane-1-carboxylate (MNXM1128; chebi:58360), C4H7NO2, charge 0, SMILES [NH3+]C1(C(=O)[O-])CC1
- H(+) (MNXM1; mnx:PROTON), H, charge 1, SMILES [H+]
- S-adenosyl-L-methionine (MNXM1363767; chebi:59789), C15H23N6O5S, charge 1, SMILES C[S+](CC[C@H]([NH3+])C(=O)[O-])C[C@H]1O[C@@H](N2C=NC3=C2N=CN=C3N)[C@H](O)[C@@H]1O
EC numbers: 4.4.1.14 (1-aminocyclopropane-1-carboxylate synthase)

The same reaction in each source database:
- BiGG ACCS_h (Aminocyclopropanecarboxylate synthase): 1-Aminocyclopropane-1-carboxylate + 5-Methylthioadenosine + H+ = S-Adenosyl-L-methionine
- BiGG ACPCS (1-aminocyclopropane-1-carboxylate synthase): 5-Methylthioadenosine + H+ + 1-Aminocyclopropane-1-carboxylate = S-Adenosyl-L-methionine
- KEGG R00179 (S-adenosyl-L-methionine methylthioadenosine-lyase (1-aminocyclopropane-1-carboxylate-forming)): S-Adenosyl-L-methionine <=> 1-Aminocyclopropane-1-carboxylate + 5'-Methylthioadenosine
- MetaCyc 4.4.1.14-RXN: S-adenosyl-L-methionine => H+ + S-methyl-5'-thioadenosine + 1-aminocyclopropane-1-carboxylate
- Rhea 21744: S-adenosyl-L-methionine = 1-aminocyclopropane-1-carboxylate + S-methyl-5'-thioadenosine + H(+)
- ModelSEED rxn00128 (S-adenosyl-L-methionine methylthioadenosine-lyase (1-aminocyclopropane-1-carboxylate-forming); 1-aminocyclopropane-1-carboxylate synthase; 1-aminocyclopropane-1-carboxylate synthetase; 1-aminocyclopropane-1-carboxylic acid synthase; 1-aminocyclopropanecarboxylate synthase; ACC synthase; R00179; S-Adenosyl-L-methionine methylthioadenosine-lyase; S-adenosyl-L-methionine methylthioadenosine-lyase; aminocyclopropanecarboxylate synthase; aminocyclopropanecarboxylic acid synthase): S-Adenosyl-L-methionine = H+ + 5-Methylthioadenosine + 1-Aminocyclopropane-1-carboxylate
- ModelSEED rxn27619 (4.4.1.14-RXN.d; 1-aminocyclopropane-1-carboxylate synthase; 1-aminocyclopropane-1-carboxylate synthetase; 1-aminocyclopropane-1-carboxylic acid synthase; 1-aminocyclopropanecarboxylate synthase; ACC synthase; S-Adenosyl-L-methionine methylthioadenosine-lyase; S-adenosyl-L-methionine methylthioadenosine-lyase; S-adenosyl-L-methionine methylthioadenosine-lyase (1-aminocyclopropane-1-carboxylate-forming); aminocyclopropanecarboxylate synthase; aminocyclopropanecarboxylic acid synthase): S-Adenosyl-L-methionine = H+ + 5-Methylthioadenosine + 1-Aminocyclopropane-1-carboxylate
- ModelSEED rxn33519 (1-aminocyclopropane-1-carboxylate synthase; 1-aminocyclopropane-1-carboxylate synthetase; 1-aminocyclopropane-1-carboxylic acid synthase; 1-aminocyclopropanecarboxylate synthase; ACC synthase; S-Adenosyl-L-methionine methylthioadenosine-lyase; S-adenosyl-L-methionine methylthioadenosine-lyase; S-adenosyl-L-methionine methylthioadenosine-lyase (1-aminocyclopropane-1-carboxylate-forming); aminocyclopropanecarboxylate synthase; aminocyclopropanecarboxylic acid synthase; rxn115_m): S-Adenosyl-L-methionine = H+ + 5-Methylthioadenosine + 1-Aminocyclopropane-1-carboxylate
- ModelSEED rxn37998 (4.4.1.14-RXN.e; 1-aminocyclopropane-1-carboxylate synthase; 1-aminocyclopropane-1-carboxylate synthetase; 1-aminocyclopropane-1-carboxylic acid synthase; 1-aminocyclopropanecarboxylate synthase; ACC synthase; S-Adenosyl-L-methionine methylthioadenosine-lyase; S-adenosyl-L-methionine methylthioadenosine-lyase; S-adenosyl-L-methionine methylthioadenosine-lyase (1-aminocyclopropane-1-carboxylate-forming); aminocyclopropanecarboxylate synthase; aminocyclopropanecarboxylic acid synthase): S-Adenosyl-L-methionine = H+ + 5-Methylthioadenosine + 1-Aminocyclopropane-1-carboxylate
- ModelSEED rxn37999 (4.4.1.14-RXN.n; 1-aminocyclopropane-1-carboxylate synthase; 1-aminocyclopropane-1-carboxylate synthetase; 1-aminocyclopropane-1-carboxylic acid synthase; 1-aminocyclopropanecarboxylate synthase; ACC synthase; S-Adenosyl-L-methionine methylthioadenosine-lyase; S-adenosyl-L-methionine methylthioadenosine-lyase; S-adenosyl-L-methionine methylthioadenosine-lyase (1-aminocyclopropane-1-carboxylate-forming); aminocyclopropanecarboxylate synthase; aminocyclopropanecarboxylic acid synthase): S-Adenosyl-L-methionine = H+ + 5-Methylthioadenosine + 1-Aminocyclopropane-1-carboxylate
